AFG3-like protein 2 (gene AFG3L2, UniProt Q2KJI7, BMDBP01050)

Organism: Bos taurus
Type: enzyme
EC: 3.4.24.-, 3.6.-.-
General function: Posttranslational modification, protein turnover, chaperones
Specific function: ATP-dependent protease which is essential for axonal and neuron development. In neurons, mediates degradation of SMDT1/EMRE before its assembly with the uniporter complex, limiting the availability of SMDT1/EMRE for MCU assembly and promoting efficient assembly of gatekeeper subunits with MCU. Required for the maturation of paraplegin (SPG7) after its cleavage by mitochondrial-processing peptidase (MPP), converting it into a proteolytically active mature form.

Associated metabolites
Zinc